Organism: Methanobrevibacter smithii (strain ATCC 35061 / DSM 861 / OCM 144 / PS)

Member: Geranylgeranylglyceryl phosphate synthase, gene Msm_0124, UniProt A5UJF1, EC 2.5.1.41
  sn-glycerol 1-phosphate + (2E,6E,10E)-geranylgeranyl diphosphate = sn-3-O-(geranylgeranyl)glycerol 1-phosphate + diphosphate [RHEA:23404]
  Cofactors: Mg(2+)
  Location: Cytoplasm
  Function: Prenyltransferase that catalyzes the transfer of the geranylgeranyl moiety of geranylgeranyl diphosphate (GGPP) to the C3 hydroxyl of sn-glycerol-1-phosphate (G1P). This reaction is the first ether-bond-formation step in the biosynthesis of archaeal membrane lipids.
  Evidence for the pathway: by sequence model
Member: Digeranylgeranylglyceryl phosphate synthase, gene Msm_0941, UniProt A5ULR8, EC 2.5.1.42
  sn-3-O-(geranylgeranyl)glycerol 1-phosphate + (2E,6E,10E)-geranylgeranyl diphosphate = 2,3-bis-O-(geranylgeranyl)-sn-glycerol 1-phosphate + diphosphate [RHEA:18109]
  Cofactors: Mg(2+)
  Location: Cell membrane; Multi-pass membrane protein
  Evidence for the pathway: by sequence model
Member: Digeranylgeranylglycerophospholipid reductase, gene Msm_1701, UniProt A5UNX8, EC 1.3.-.-
  a 2,3-bis-O-(geranylgeranyl)-sn-glycerol 1-phospholipid + 8 AH2 => a 2,3-bis-O-phytanyl-sn-glycerol 1-phospholipid + 8 A [RHEA:64376]
  2,3-bis-O-(geranylgeranyl)-sn-glycerol 1-phosphate + 8 AH2 => 2,3-bis-O-(phytanyl)-sn-glycerol 1-phosphate + 8 A [RHEA:64368]
  CDP-2,3-bis-O-(geranylgeranyl)-sn-glycerol + 8 AH2 => CDP-2,3-bis-O-(phytanyl)-sn-glycerol + 8 A [RHEA:84207]
  archaetidylserine + 8 AH2 => 2,3-bis-O-phytanyl-sn-glycero-3-phospho-L-serine + 8 A [RHEA:84215]
  Cofactors: FAD
  Function: Is involved in the reduction of 2,3-digeranylgeranylglycerophospholipids (unsaturated archaeols) into 2,3-diphytanylglycerophospholipids (saturated archaeols) in the biosynthesis of archaeal membrane lipids. Catalyzes the formation of archaetidic acid (2,3-di-O-phytanyl-sn-glyceryl phosphate) from 2,3-di-O-geranylgeranylglyceryl phosphate (DGGGP) via the hydrogenation of each double bond of the isoprenoid chains. Is also probably able to reduce double bonds of geranyl groups in CDP-2,3-bis-O-(geranylgeranyl)-sn-glycerol and archaetidylserine, thus acting at various stages in the biosynthesis of archaeal membrane lipids.
  Evidence for the pathway: by sequence model
Member: Glycerol-1-phosphate dehydrogenase [NAD(P)+], gene egsA (Msm_0286), UniProt A5UJW3, EC 1.1.1.261
  sn-glycerol 1-phosphate + NAD(+) = dihydroxyacetone phosphate + NADH + H(+) [RHEA:21412]
  sn-glycerol 1-phosphate + NADP(+) = dihydroxyacetone phosphate + NADPH + H(+) [RHEA:21416]
  Cofactors: Zn(2+)
  Location: Cytoplasm
  Evidence for the pathway: by sequence model

Pathway: glycerophospholipid metabolism (membrane lipid metabolism) in Methanobrevibacter smithii (strain ATCC 35061 / DSM 861 / OCM 144 / PS).
